acetyl phosphate
Homo sapiens, Comparative Toxicogenomics Database, MeSH C011632

Effects on cell and tissue processes:
- acetyl phosphate results in increased positive regulation of sequestering of calcium ion, in Blood Platelets, Intracellular Membranes (PMID 7673132)
- Lithium inhibits the reaction [acetyl phosphate results in increased positive regulation of sequestering of calcium ion], in Blood Platelets, Intracellular Membranes (PMID 7673132)
- Potassium inhibits the reaction [acetyl phosphate results in increased positive regulation of sequestering of calcium ion], in Blood Platelets, Intracellular Membranes (PMID 7673132)
- Sodium inhibits the reaction [acetyl phosphate results in increased positive regulation of sequestering of calcium ion], in Blood Platelets, Intracellular Membranes (PMID 7673132)
